(E)-5-hydroxyferulate + S-adenosyl-L-methionine = (E)-sinapate + S-adenosyl-L-homocysteine + H(+)
Rhea reaction RHEA:60952

Participants:
- (E)-5-hydroxyferulate: CHEBI:144381; formula C10H9O5, charge -1; SMILES COc1cc(/C=C/C(=O)[O-])cc(O)c1O
- S-adenosyl-L-methionine [S-adenosyl-L-methionine zwitterion]: CHEBI:59789; formula C15H23N6O5S, charge 1; SMILES C[S+](CC[C@H]([NH3+])C(=O)[O-])C[C@H]1O[C@@H](n2cnc3c(N)ncnc32)[C@H](O)[C@@H]1O
- (E)-sinapate [trans-sinapate]: CHEBI:30023; formula C11H11O5, charge -1; SMILES COc1cc(/C=C/C(=O)[O-])cc(OC)c1O
- S-adenosyl-L-homocysteine [S-adenosyl-L-homocysteine zwitterion]: CHEBI:57856; formula C14H20N6O5S, charge 0; SMILES Nc1ncnc2c1ncn2[C@@H]1O[C@H](CSCC[C@H]([NH3+])C(=O)[O-])[C@@H](O)[C@H]1O
- H(+) [hydron]: CHEBI:15378; formula H, charge 1; SMILES [H+]
Reaction SMILES (left to right): COC1=C(O)C(O)=CC(/C=C/C(=O)[O-])=C1.C[S+](CC[C@H]([NH3+])C(=O)[O-])C[C@H]1O[C@@H](N2C=NC3=C2N=CN=C3N)[C@H](O)[C@@H]1O>>COC1=CC(/C=C/C(=O)[O-])=CC(OC)=C1O.NC1=NC=NC2=C1N=CN2[C@@H]1O[C@H](CSCC[C@H]([NH3+])C(=O)[O-])[C@@H](O)[C@H]1O.[H+]
Status: approved, chemically balanced.
Cross-references: MetaCyc RXN-3422; KEGG R02379

Enzymes curated in Swiss-Prot (5 proteins, 4 organisms):
- Ammi majus (Bishop's weed): COMT, Caffeic acid 3-O-methyltransferase (Q6T1F5; physiological direction left-to-right; experimental; PMID:15009205)
- Chrysosplenium americanum (American golden saxifrage): OMT1, Flavone 3'-O-methyltransferase OMT1 (P59049; physiological direction left-to-right; experimental; PMID:9514654); OMT2, Flavone 3'-O-methyltransferase OMT2 (Q42653; physiological direction left-to-right; experimental; PMID:9514654)
- Medicago sativa (Alfalfa): Caffeic acid 3-O-methyltransferase (P28002; physiological direction left-to-right; experimental; PMID:1898010)
- Coffea canephora (Robusta coffee): COMT, Caffeic acid 3-O-methyltransferase (Q8LL87; physiological direction left-to-right; by similarity)

Literature: PMID:9514654, PMID:26620524
